NUD1 (SGD:S000005900)
GO-CAM causal activity model. Organism: Saccharomyces cerevisiae S288C.

Annotated activities:
- NUD1 acts in positive regulation of exit from mitosis [PMID 11101520, PMID 23579499]
- NUD1 acts in meiotic chromosome segregation [PMID 16888627]
- NUD1 acts in establishment of spindle localization [PMID 22385961]
- NUD1 acts occurs in meiotic spindle pole body; part of meiotic spindle pole body organization [PMID 42384729]
- NUD1 acts in initial mitotic spindle pole body separation [PMID 22385961]
- NUD1 acts in astral microtubule organization [PMID 11101520]
- NUD1 has protein homodimerization activity; occurs in old mitotic spindle pole body; part of mitotic spindle pole body organization [PMID 42384729]
- NUD1 has signaling adaptor activity; input MOB1 [PMID 23579499]
- NUD1 has signaling adaptor activity [PMID 23579499]
Other statements:
- NUD1 (located in outer plaque of mitotic spindle pole body) [PMID 9585415]